EC 2.7.9.2: pyruvate, water dikinase (BRENDA)
BRENDA pathways: gluconeogenesis
KEGG pathways: Biosynthesis of secondary metabolites; Glycolysis / Gluconeogenesis; Methane metabolism; Microbial metabolism in diverse environments; Pyruvate metabolism
MetaCyc pathways: gluconeogenesis I; gluconeogenesis II (Methanobacterium thermoautotrophicum); glycolysis I (from glucose 6-phosphate); glycolysis II (from fructose 6-phosphate); glycolysis V (Pyrococcus)

Berman, K.M.; Cohn, M. Phosphoenolpyruvate synthetase of Escherichia coli. Purification, some properties, and the role of divalent metal ions (1970), J. Biol. Chem., 245, 5309-5318.
Organisms: Escherichia coli
Substrates and products: ATP + pyruvate + H2O <=> AMP + phosphoenolpyruvate + phosphate
Metals and ions: Mg2+ (divalent metal ion Mg2+ or Mn2+ required for forward reaction); Mg2+ (inhibition at high concentrations of Mg2+ or Mn2+); Mn2+ (3 to 4 mol of Mn2+ bound per mol of enzyme); Mn2+ (divalent metal ion Mg2+ or Mn2+ required for forward reaction); Mn2+ (inhibition at high concentrations of Mg2+ or Mn2+)
Inhibitors (-): ATP (excess of ATP inhibits at high concentrations of MgCl2 or MnCl2); Ca2+ (inhibits Mn2+-activated enzyme); iodoacetate; Mg2+ (divalent metal ion Mg2+ or Mn2+ required for forward reaction, inhibition at high concentrations of Mg2+ or Mn2+); Mn2+ (divalent metal ion Mg2+ or Mn2+ required for forward reaction, inhibition at high concentrations of Mg2+ or Mn2+); PCMB; sulfhydryl reagents
KM: kinetics; 0.028 mM for ATP (pH 8.0, 25°C); 0.083 mM for pyruvate (pH 8.0, 25°C); 10.5 mM for phosphate (pH 6.8, 23°C)
Specific activity: 8.9 µmol/min/mg (purified enzyme)
Temperature optimum: 30 °C (assay at)
pH stability: 5.5-6.8 (purified enzyme, most stable at, rapid loss of activity above pH 6.8 and below pH 5.5)
Thermal stability: 55 °C (20 min, 17% remaining activity, in presence of 1 M sucrose: 96% remaining activity); 70 °C (10 min, no remaining activity)
Stability: glycerol stabilizes the purified enzyme; KCl destabilizes; sucrose, 1.0 M, stabilizes against inactivation by heat, acidic pH, and during storage
Storage: 4°C, 10 mM Tris-HCl buffer, pH 6.8, containing 1 M sucrose, 0.2 mM EDTA, 0.2 mM dithioerythritol, no loss of activity after 1 year

Berman, K.M.; Cohn, M. Phosphoenolpyruvate synthetase. Partial reactions studied with adenosine triphosphate analogues and the inorganic phosphate-H2 18O exchange reaction (1970), J. Biol. Chem., 245, 5319-5325.
Organisms: Escherichia coli
Reaction and mechanism: ATP + pyruvate + H2O = AMP + phosphoenolpyruvate + phosphate (reaction sequence)
Substrates and products: ATP + pyruvate + H2O <=> AMP + phosphoenolpyruvate + phosphate
Inhibitors (-): 5'-adenylylmethylene diphosphonate (competitive to ATP)
Ki: 0.0021 mM for 5'-adenylylmethylene diphosphonate (pH 6.8)

Cooper, R.A.; Kornberg, H.L. Net formation of phosphoenolpyruvate from pyruvate by Escherichia coli (1965), Biochim. Biophys. Acta, 104, 618-620.
Organisms: Escherichia coli
Protein: strain Bm, a mutant of strain B devoid of phosphoenolpyruvate carboxylase
Substrates and products: ATP + pyruvate + H2O <=> AMP + phosphoenolpyruvate + phosphate (equilibrium lies far to the side of phosphoenolpyruvate formation)
Inhibitors (-): F-; no inhibition by arsenate
Thermal stability: 22 °C (retains full activity for several days if stored at room temperature in the presence of EDTA and Mg2+)
Storage: unstable if stored in ice, but retains full activity for several days if stored at room temperature in the presence of EDTA and Mg2+

Cooper, R.A.; Kornberg, H.L. Phosphorylated enzyme as an intermediate in the phosphoenolpyruvate synthase reaction (1967), Biochem. J., 105, 49c-50c.
Organisms: Escherichia coli
Substrates and products: ATP + pyruvate + H2O <=> AMP + phosphoenolpyruvate + phosphate (phosphorylated enzyme as an intermediate)
Molecular weight: 180000 Da (gel filtration)

Cooper, R.A.; Kornberg, H.L. Phosphoenolpyruvate synthetase and pyruvate, phosphate dikinase (1974), The Enzymes, 3rd Ed. (Boyer, P. D. , ed. ), 10, 631-649.
Organisms: Escherichia coli, Escherichia coli B / ATCC 11303
Protein: B [Escherichia coli, Escherichia coli B / ATCC 11303]
Reaction and mechanism: ATP + pyruvate + H2O = AMP + phosphoenolpyruvate + phosphate (mechanism) [Escherichia coli]; ATP + pyruvate + H2O = AMP + phosphoenolpyruvate + phosphate (reaction sequence) [Escherichia coli]
Natural substrates and products: ATP + pyruvate + H2O <=> AMP + phosphoenolpyruvate + phosphate (enzyme is essential for gluconeogenesis in Escherichia coli and Salmonella typhimurium during the growth on pyruvate, lactate, alanine or serine, in certain circumstances the enzyme may also provide phosphoenolpyruvate under glycolytic conditions) [Escherichia coli, Escherichia coli B / ATCC 11303]
Substrates and products: ATP + pyruvate + H2O <=> AMP + phosphoenolpyruvate + phosphate (highly specific) [Escherichia coli, Escherichia coli B / ATCC 11303]; ATP + pyruvate + H2O <=> AMP + phosphoenolpyruvate + phosphate (in the reverse reaction dAMP yields 1% of the rate obtained with AMP, 3'-AMP gives no reaction) [Escherichia coli, Escherichia coli B / ATCC 11303]
Metals and ions: Mg2+ (divalent metal ion Mg2+ or Mn2+ required for forward reaction) [Escherichia coli]; Mg2+ (Mg2+ is more effective) [Escherichia coli]; Mn2+ (4.2 to 5.6 equivalent binding sites for Mn2+ per mol of enzyme) [Escherichia coli]; Mn2+ (divalent metal ion Mg2+ or Mn2+ required for forward reaction) [Escherichia coli]; Mn2+ (Mg2+ is more effective) [Escherichia coli]; enzyme contains sulfhydryl groups essential for activity [Escherichia coli]
Inhibitors (-): 2-oxoglutarate [Escherichia coli]; 3-phosphoglyceraldehyde [Escherichia coli]; ADP [Escherichia coli]; oxalacetate [Escherichia coli]
KM: kinetics [Escherichia coli]; Km-values, both reaction directions, overview [Escherichia coli]
Molecular weight: 180000 Da [Escherichia coli]
pH optimum: 6.8 (pyruvate formation) [Escherichia coli]; 8.4 (phosphoenolpyruvate formation) [Escherichia coli]
pH stability: 5.5-6.8 (purified enzyme, most stable at, rapid loss of activity above pH 6.8 and below pH 5.5) [Escherichia coli]
Stability: sucrose, 1.0 M, stabilizes against inactivation by heat, acidic pH, and during storage [Escherichia coli]

Chulavatnatol, M.; Atkinson, D.E. Phosphoenolpyruvate synthetase from Escherichia coli. Effects of adenylate energy charge and modifier concentrations (1973), J. Biol. Chem., 248, 2712-2715.
Organisms: Escherichia coli, Escherichia coli B / ATCC 11303
Protein: B [Escherichia coli, Escherichia coli B / ATCC 11303]
Substrates and products: ATP + pyruvate + H2O -> AMP + phosphoenolpyruvate + phosphate [Escherichia coli, Escherichia coli B / ATCC 11303]
Inhibitors (-): 2-oxoglutarate [Escherichia coli]; 3-phosphoglyceraldehyde (weak) [Escherichia coli]; ADP [Escherichia coli]; ADP-glucose (weak) [Escherichia coli]; AMP [Escherichia coli]; malate [Escherichia coli]; oxalacetate [Escherichia coli]; phosphoenolpyruvate (competitive to ATP) [Escherichia coli]

Niersbach, M.; Kreuzaler, F.; Geerse, R.H.; Postma, P.W.; Hirsch, H.J. Cloning and nucleotide sequence of the Escherichia coli K-12 ppsA gene, encoding PEP synthase (1992), Mol. Gen. Genet., 231, 332-336.
Organisms: Escherichia coli
Protein: ppsA (P23538) (ppsA (P23538): K-12; ppsA (P23538): gene ppsA)
Natural substrates and products: ATP + pyruvate + H2O <=> AMP + phosphoenolpyruvate + phosphate (essential step in gluconeogenesis if pyruvate or lactate is used as carbon source)
Substrates and products: ATP + pyruvate + H2O <=> AMP + phosphoenolpyruvate + phosphate
Subunits: x * 87430, calculation from nucleotide sequence
Molecular weight: 87430 Da (x * 87430, calculation from nucleotide sequence)
Cloning: DNA sequence determination and analysis, sequence homology with other phosphohistidine-containing enzymes, including pyruvate,phosphate dikinase from plants and Bacteroides symbiosus and Enzyme I of the bacterial PEP:carbohydrate phosphotransferase system

Narindrasorasak, S.; Bridger, W.A. Phosphoenolypyruvate synthetase of Escherichia coli: molecular weight, subunit composition, and identification of phosphohistidine in phosphoenzyme intermediate (1977), J. Biol. Chem., 252, 3121-3127.
Organisms: Escherichia coli
Reaction and mechanism: ATP + pyruvate + H2O = AMP + phosphoenolpyruvate + phosphate (identification of phosphohistidine in phosphoenzyme intermediate)
Substrates and products: ATP + pyruvate + H2O <=> AMP + phosphoenolpyruvate + phosphate
Subunits: dimer (2 * 77000, enzyme tends to dissociate to monomers at low protein concentration)
Molecular weight: 77000 Da (2 * 77000, enzyme tends to dissociate to monomers at low protein concentration); 150000 Da (sedimentation equilibrium studies); 250000 Da (gel filtration)
Thermal stability: slightly cold-labile; 4 °C (80% remaining activity after 3 days, 67% remaining activity after 1 month, pH 6.8, inactivation is reversible by prolonged incubation at 30°C); 30 °C (stable at)
Storage: 4°C, dephosphorylated form of enzyme, 50 mM Tris/HCl, pH 6.8, 0.2 mM EDTA, 0.2 mM DTT, 1 M sucrose, stable over a period of 12 months
Purification: 255fold

Jakeman, D.L.; Evans, J.N.S. Overexpression, purification, and use of phosphoenol pyruvate synthetase in the synthesis of PEP analogs (1998), Bioorg. Chem., 26, 245-253.
Organisms: Escherichia coli
Protein: ppsA (P23538) (gene ppsA)
Natural substrates and products: ATP + pyruvate + H2O <=> AMP + phosphoenolpyruvate + phosphate (involved in gluconeogenesis)
Substrates and products: ATP + 3-fluoropyruvate + H2O <=> AMP + (Z)-fluorophosphoenolpyruvate + phosphate (stereochemically specific reaction); ATP + 3-fluoropyruvate + H2O <=> AMP + (Z)-fluorophosphoenolpyruvate + phosphate (10times slower reaction rate than with pyruvate); ATP + pyruvate + H2O <=> AMP + phosphoenolpyruvate + phosphate
pH optimum: 6.8 (pyruvate formation); 8.4 (phosphoenolpyruvate formation)
Cloning: gene ppsA, overexpression in strain BL21 (DE3)
Purification: recombinant enzyme from overexpression, purification in a single chromatographic step
Names used: phosphoenol pyruvate synthetase

Harauz, G. Symmetry in the 2.25 MDa homomultimeric phosphoenolpyruvate synthase from Staphylothermus marinus: analyses of negatively stained preparations (1998), Micron, 29, 161-173.
Organisms: Staphylothermus marinus
Protein: hyperthermophilic archaeon
Natural substrates and products: ATP + pyruvate + H2O <=> AMP + phosphoenolpyruvate + phosphate (involved in gluconeogenesis)
Substrates and products: ATP + pyruvate + H2O <=> AMP + phosphoenolpyruvate + phosphate
Subunits: multimer (enzyme forms an unusually large tetraeisosameric complex of 2494 kDa, structure analysis by cryoelectron micrography)

Hutchins, A.M.; Holden, J.F.; Adams, M.W. Phosphoenolpyruvate synthetase from the hyperthermophilic archaeon Pyrococcus furiosus (2001), J. Bacteriol., 183, 709-715.
Organisms: Pyrococcus furiosus
Protein: hyperthermophilic archaeon
Natural substrates and products: ATP + pyruvate + H2O <=> AMP + phosphoenolpyruvate + phosphate (involved in gluconeogenesis)
Substrates and products: ATP + 2-ketobutyrate + H2O -> ? (8% of the activity with pyruvate); ATP + 2-oxoglutarate + H2O -> ? (2% of the activity with pyruvate); ATP + pyruvate + H2O <=> AMP + phosphoenolpyruvate + phosphate (absolutely specific for ATP, highly specific for pyruvate); ATP + pyruvate + H2O <=> AMP + phosphoenolpyruvate + phosphate (phosphorylated enzyme as an intermediate); ATP + pyruvate + H2O <=> AMP + phosphoenolpyruvate + phosphate (equilibrium lies far to the side of phosphoenolpyruvate formation); no activity with 2-keto-3-methylvalerate, 2-ketoisocaproate, 2-ketomalonate, phenylpyruvate, hydroxyphenylpyruvate, imidazolpyruvate, and indole-3-pyruvate
Metals and ions: Ca2+ (enzyme contains 1 Ca atom per subunit); Co2+ (requires divalent cations in the forward reaction, 93% of the activity with Mg2+); Iron (0.1-0.4 g-atoms per subunit, no functional part of the enzyme); K+ (50% increased activity at 100 mM); Mg2+ (slightly inhibitory above 10 mM); Mg2+ (requires divalent cations in the forward reaction, Mg2+ is most effective); Mn2+ (requires divalent cations in the forward reaction, 95% of the activity with Mg2+); Ca2+ and Sr2+ cannot substitute for Mg2+ in the catalytic reaction; not affected by Na+; NH4+ (48% increased activity at 100 mM); Ni2+ (requires divalent cations in the forward reaction, 15% of the activity with Mg2+)
Inhibitors (-): not affected by Na+
KM: kinetics; 0.11 mM for pyruvate (pH 8.4, 80°C); 0.39 mM for ATP (pH 8.4, 80°C); 0.4 mM for phosphoenolpyruvate (pH 8.4, 80°C); 1 mM for AMP (pH 8.4, 80°C); 38.4 mM for phosphate (pH 8.4, 80°C)
kcat: 8.7 s-1 for AMP (pH 8.4, 80°C); 11.9 s-1 for phosphate (pH 8.4, 80°C); 12.6 s-1 for phosphoenolpyruvate (pH 8.4, 80°C); 1330 s-1 for ATP (pH 8.4, 80°C); 1570 s-1 for pyruvate (pH 8.4, 80°C)
Specific activity: 14.9 µmol/min/mg (purified enzyme)
Localisation: cytoplasm (5% of total cytoplasmic protein)
Subunits: octamer (8 * 92000, SDS-PAGE, 30% of the enzyme is purified as a large inactive complex of about 1640 kDa)
Molecular weight: 92000 Da (8 * 92000, SDS-PAGE, 30% of the enzyme is purified as a large inactive complex of about 1640 kDa); 690000 Da (gel filtration)
pH optimum: 7.5 (at 80°C); 7.5 (pyruvate formation); 9 (at 80°C); 9 (phosphoenolpyruvate formation)
Temperature optimum: 90 °C (at pH 8.4); 90 °C (phosphoenolpyruvate formation)
Temperature range: 30-90 °C (optimum at 90°C, 0.2% of the optimal activity at 30°C)
Thermal stability: 90 °C (t1/2: 9 h)
Purification: 19.4fold
Names used: PpsA

Padilla, L.; Agosin, E. Heterologous expression of Escherichia coli ppsA (phosphoenolpyruvate synthetase) and galU (UDP-glucose pyrophosphorylase) genes in Corynebacterium glutamicum, and its impact on trehalose synthesis (2005), Metab. Eng., 7, 260-268.
Organisms: Escherichia coli
Protein: ppsA (P23538)
Cloning: expression in Corynebacterium glutamicum. Simultaneous expression of phosphoenolpyruvate synthetase and UDP-glucose diphosphorylase does not result in a further increases in trehalose yield compared to expression of UDP-glucose phosphorylase alone
Names used: phosphoenolpyruvate synthetase; PpsA

Tjaden, B.; Plagens, A.; Doerr, C.; Siebers, B.; Hensel, R. Phosphoenolpyruvate synthetase and pyruvate, phosphate dikinase of Thermoproteus tenax: key pieces in the puzzle of archaeal carbohydrate metabolism (2006), Mol. Microbiol., 60, 287-298.
Organisms: Thermoproteus tenax, Thermoproteus tenax Kra1
Protein: Q70WQ8 [Thermoproteus tenax, Thermoproteus tenax Kra1]
Substrates and products: ATP + pyruvate + H2O => AMP + phosphoenolpyruvate + phosphate [Thermoproteus tenax, Thermoproteus tenax Kra1]; neither GTP, CTP, ITP nor UTP is active as phosphoryl donor [Thermoproteus tenax, Thermoproteus tenax Kra1]
Cofactors: ATP [Thermoproteus tenax]
Metals and ions: Mg2+ (10 mM, required) [Thermoproteus tenax]; activity of PEPS does not depend on monovalent cations such as K+ and NH4+ [Thermoproteus tenax]
Inhibitors (-): 2-oxoglutarate (strong inhibition at 1 mM) [Thermoproteus tenax]; ADP (strong inhibition at 1 mM) [Thermoproteus tenax]; AMP (strong inhibition at 1 mM) [Thermoproteus tenax]
Ki: 0.5 mM for AMP (in 100 mM Tris/HCl, pH 7.0, in the presence of 20 mM beta-mercaptoethanol, 6 mM pyruvate, 10 mM ATP and 10 mM MgCl2, at 70°C) [Thermoproteus tenax]; 0.6 mM for 2-oxoglutarate (in 100 mM Tris/HCl, pH 7.0, in the presence of 20 mM beta-mercaptoethanol, 6 mM pyruvate, 10 mM ATP and 10 mM MgCl2, at 70°C) [Thermoproteus tenax]; 2.6 mM for ADP (in 100 mM Tris/HCl, pH 7.0, in the presence of 20 mM beta-mercaptoethanol, 6 mM pyruvate, 10 mM ATP and 10 mM MgCl2, at 70°C) [Thermoproteus tenax]
KM: 0.4 mM for pyruvate (in 100 mM Tris/HCl, pH 7.0, in the presence of 20 mM beta-mercaptoethanol, 6 mM pyruvate, 10 mM ATP and 10 mM MgCl2, at 70°C) [Thermoproteus tenax]; 1 mM for ATP (in 100 mM Tris/HCl, pH 7.0, in the presence of 20 mM beta-mercaptoethanol, 6 mM pyruvate, 10 mM ATP and 10 mM MgCl2, at 70°C) [Thermoproteus tenax]
kcat: 0.683 s-1 for pyruvate (in 100 mM Tris/HCl, pH 7.0, in the presence of 20 mM beta-mercaptoethanol, 6 mM pyruvate, 10 mM ATP and 10 mM MgCl2, at 70°C) [Thermoproteus tenax]
Subunits: multimer (native enzyme, gel filtration) [Thermoproteus tenax]
Molecular weight: 88000 Da (SDS-PAGE, recombinant enzyme, phosphoenzyme intermediate form) [Thermoproteus tenax]; 90500 Da (calculated from amino acid sequence) [Thermoproteus tenax]; 94000 Da (SDS-PAGE, recombinant enzyme, nonphosphorylated form) [Thermoproteus tenax]; 600000 Da (above 600000, gel filtration) [Thermoproteus tenax]
Cloning: expressed in Escherichia coli strains DH5alpha and BL21-CodonPlus(DE3)-RIL [Thermoproteus tenax]
Purification: Q-sepharose chromatography [Thermoproteus tenax]
Names used: PEP synthetase [Thermoproteus tenax]; PEPS [Thermoproteus tenax]; phosphoenolpyruvate synthetase [Thermoproteus tenax]

Imanaka, H.; Yamatsu, A.; Fukui, T.; Atomi, H.; Imanaka, T. Phosphoenolpyruvate synthase plays an essential role for glycolysis in the modified Embden-Meyerhof pathway in Thermococcus kodakarensis (2006), Mol. Microbiol., 61, 898-909.
Organisms: Thermococcus kodakarensis, Thermococcus kodakarensis KW128
Substrates and products: ATP + pyruvate + H2O <=> AMP + phosphoenolpyruvate + phosphate [Thermococcus kodakarensis, Thermococcus kodakarensis KW128]
Cofactors: ATP [Thermococcus kodakarensis]
Molecular weight: 87520 Da (calculated from amino acid sequence) [Thermococcus kodakarensis]
Cloning: expressed in Escherichia coli [Thermococcus kodakarensis]
Names used: PEP synthase [Thermococcus kodakarensis]; phosphoenolpyruvate synthase [Thermococcus kodakarensis]; Pps [Thermococcus kodakarensis]; TK1292 [Thermococcus kodakarensis]

Burnell, J.N. Cloning and characterization of Escherichia coli DUF299: a bifunctional ADP-dependent kinase-Pi-dependent pyrophosphorylase from bacteria (2010), BMC Biochem., 11, 1-1.
Organisms: Zea mays
Substrates and products: ATP + pyruvate + H2O <=> AMP + phosphoenolpyruvate + phosphate
Activators (+): the DUF99-encoded protein catalyzes both the ADP-dependent inactivation and the Pi-dependent activation of phosphoenolpyruvate synthetase
Post-translational modification: phosphoprotein
Cloning: expressed in Escherichia coli BL21(DE3) cells
Names used: PEPS; phosphoenolpyruvate synthetase

Auger, C.; Appanna, V.; Castonguay, Z.; Han, S.; Appanna, V.D. A facile electrophoretic technique to monitor phosphoenolpyruvate-dependent kinases (2012), Electrophoresis, 33, 1095-1101.
Organisms: Pseudomonas fluorescens, Pseudomonas fluorescens ATCC 13525
Substrates and products: AMP + phosphoenolpyruvate + phosphate -> ATP + pyruvate + H2O [Pseudomonas fluorescens, Pseudomonas fluorescens ATCC 13525]
Names used: PEPS [Pseudomonas fluorescens]; phosphoenolpyruvate synthase [Pseudomonas fluorescens]

Sakuraba, H.; Utsumi, E.; Schreier, H.J.; Ohshima, T. Transcriptional regulation of phosphoenolpyruvate synthase by maltose in the hyperthermophilic archaeon, Pyrococcus furiosus (2001), J. Biosci. Bioeng., 92, 108-113.
Organisms: Pyrococcus furiosus
Protein: ppsA (P42850)
Substrates and products: AMP + phosphoenolpyruvate + phosphate -> ATP + pyruvate + H2O
Expression: up-regulated (enhanced transcription of the mfrA gene in the presence of maltose)
Subunits: x * 78000, SDS-PAGE
Molecular weight: 78000 Da (x * 78000, SDS-PAGE)
Cloning: expression in Escherichia coli
Names used: mlrA; PEP synthase; phosphoenolpyruvate synthase

Haferkamp, P. Biochemical studies of enzymes involved in glycolysis of the thermoacidophilic crenarchaeon Sulfolobus solfataricus (2011), PH. D. Thesis Universität Duisburg-Essen, 2011, 0000.
Organisms: Saccharolobus solfataricus, Saccharolobus solfataricus DSM 1617
Protein: SSO2792 (Q97V40) [Saccharolobus solfataricus, Saccharolobus solfataricus DSM 1617]
Substrates and products: ATP + pyruvate + H2O -> AMP + phosphoenolpyruvate + phosphate [Saccharolobus solfataricus, Saccharolobus solfataricus DSM 1617]
KM: 0.46 mM for pyruvate (70°C, pH not specified in the publication) [Saccharolobus solfataricus]; 0.47 mM for ATP (65°C, pH not specified in the publication) [Saccharolobus solfataricus]; 0.54 mM for pyruvate (65°C, pH not specified in the publication) [Saccharolobus solfataricus]; 0.61 mM for ATP (70°C, pH not specified in the publication) [Saccharolobus solfataricus]
kcat: 0.25 s-1 for ATP (65°C, pH not specified in the publication) [Saccharolobus solfataricus]; 0.326 s-1 for ATP (70°C, pH not specified in the publication) [Saccharolobus solfataricus]; 0.41 s-1 for pyruvate (65°C, pH not specified in the publication) [Saccharolobus solfataricus]; 0.48 s-1 for pyruvate (70°C, pH not specified in the publication) [Saccharolobus solfataricus]
kcat/KM: 0.53 mM-1 s-1 for ATP (70°C, pH not specified in the publication) [Saccharolobus solfataricus]; 0.53 mM-1 s-1 for ATP (65°C, pH not specified in the publication) [Saccharolobus solfataricus]; 0.75 mM-1 s-1 for pyruvate (65°C, pH not specified in the publication) [Saccharolobus solfataricus]; 1.04 mM-1 s-1 for pyruvate (70°C, pH not specified in the publication) [Saccharolobus solfataricus]
Subunits: x * 89000-92000, SDS-PAGE, x * 89300, calculated [Saccharolobus solfataricus]
Molecular weight: 89300 Da (x * 89000-92000, SDS-PAGE, x * 89300, calculated) [Saccharolobus solfataricus]
Cloning: expression in Escherichia coli [Saccharolobus solfataricus]
Names used: SSO2792 [Saccharolobus solfataricus]

McCormick, N.E.; Jakeman, D.L. On the mechanism of phosphoenolpyruvate synthetase (PEPs) and its inhibition by sodium fluoride: potential magnesium and aluminum fluoride complexes of phosphoryl transfer (2015), Biochem. Cell Biol., 93, 236-240.
Organisms: Escherichia coli
Protein: ppsA (P23538)
Reaction and mechanism: ATP + pyruvate + H2O = AMP + phosphoenolpyruvate + phosphate (phosphoenolpyruvate synthase catalyzes the conversion of pyruvate to phosphoenolpyruvate (PEP) using a two-step mechanism invoking a phosphorylated-His intermediate)
Natural substrates and products: ATP + pyruvate + H2O => AMP + phosphoenolpyruvate + phosphate
Substrates and products: ATP + pyruvate + H2O => AMP + phosphoenolpyruvate + phosphate (phospho-transfer mechanism, overview)
Cofactors: ATP
Metals and ions: Mg2+ (required)
Inhibitors (-): AlCl3 (decreases enzyme substrate binding and turnover); Sodium fluoride (inhibition through the formation of a MgF3- complex within the enzyme active site)
Function: metabolism (formation of phosphoenolpyruvate is an initial step in gluconeogenesis); physiological function (the enzyme is essential for growth of Escherichia coli on 3-carbon sources such as pyruvate. The production of phosphoenolpyruvate synthase has also been linked to bacterial virulence and antibiotic resistance)
Application: drug development (the enzyme is of interest as a target for antibiotic development)
Names used: PEPS; phosphoenolpyruvate synthase

Chen, X.; Li, M.; Zhou, L.; Shen, W.; Algasan, G.; Fan, Y.; Wang, Z. Metabolic engineering of Escherichia coli for improving shikimate synthesis from glucose (2014), Biores. Technol., 166, 64-71.
Organisms: Escherichia coli
Protein: ppsA (P23538) (B0013, gene ppsA)
Natural substrates and products: ATP + pyruvate + H2O => AMP + phosphoenolpyruvate + phosphate
Cofactors: ATP
Metals and ions: Mg2+ (required)
Function: metabolism (phosphoenolpyruvate produced by the enzyme is required in the shikimate biosynthesis, pathway overview. The expression levels of the enzyme transketolase I (encoded by tktA) and phosphoenolpyruvate synthase (encoded by ppsA) have a critical impact on the phosphoenolpyruvate and erythrose-4-phosphate availability, which are important determinants for in vivo 3-deoxy-D-arabinoheptulosonate-7-phosphate synthase activity)
Variants: three critical enzymes of mutated 3-deoxy-D-arabinoheptulosonate-7-phosphate (DAHP) synthase (encoded by aroGfbr), PEP synthase (encoded by ppsA), and transketolase A (encoded by tktA) are modularly overexpressed in Escherichia coli and the resulting recombinant strain produces increased levels of shikimate in an optimized fed-batch fermentation process, overview
Cloning: gene ppsA, subcloning in Escherichia coli strain JM19, recombinant overexpression in Escherichia coli strain B0013, coexpression with genes aroG and tktA
Names used: PEP synthase; phosphoenolpyruvate synthase; PpsA

Alhasawi, A.; Thomas, S.C.; Appanna, V.D. Metabolic networks to generate pyruvate, PEP and ATP from glycerol in Pseudomonas fluorescens (2016), Enzyme Microb. Technol., 85, 51-56.
Organisms: Pseudomonas fluorescens, Pseudomonas fluorescens 13525, Pseudomonas fluorescens ATCC 13525
Natural substrates and products: AMP + phosphoenolpyruvate + phosphate -> ATP + pyruvate + H2O (the enzyme is involved in the production of pyruvate, phosphoenolpyruvate and ATP from glycerol in Pseudomonas fluorescens) [Pseudomonas fluorescens, Pseudomonas fluorescens 13525, Pseudomonas fluorescens ATCC 13525]
Substrates and products: AMP + phosphoenolpyruvate + phosphate -> ATP + pyruvate + H2O [Pseudomonas fluorescens, Pseudomonas fluorescens 13525, Pseudomonas fluorescens ATCC 13525]
Expression: up-regulated (upregulated in H2O2-stressed cultures) [Pseudomonas fluorescens]
Names used: PEPS [Pseudomonas fluorescens]

Theriot, C.; Tove, S.; Grunden, A. Characterization of two proline dipeptidases (prolidases) from the hyperthermophilic archaeon Pyrococcus horikoshii (2010), Appl. Microbiol. Biotechnol., 86, 177-188 .
Organisms: Pyrococcus horikoshii
Substrates and products: AMP + phosphoenolpyruvate + phosphate <=> ATP + pyruvate + H2O (CMP, GMP, IMP, UMP, CDP, GDP, IDP, and UDP are inert as the acceptor. Diphosphate can not be substituted for phosphate. The enzyme does not catalyze the diphosphate-dependent formation of pyruvate from phosphoenolpyruvate and AMP); ATP + pyruvate + H2O <=> AMP + phosphoenolpyruvate + phosphate
KM: 0.1 mM for AMP (pH 6.5, 50°C); 1 mM for phosphoenolpyruvate (pH 6.5, 50°C); 35 mM for phosphate (pH 6.5, 50°C)
Specific activity: 0.3 µmol/min/mg (pH 6.5, 50°C, ATP-dependent pyruvate consumption); 13.3 µmol/min/mg (pH 6.5, 50°C, AMP-dependent kinase activity)
Function: metabolism (the enzyme that may be responsible for the production of ATP from AMP formed by ADP-dependent glucokinase and phosphofructokinase reactions in the modified Embden-Meyerhof pathway of Pyrococcus furiosus)
Subunits: x * 78000, SDS-PAGE
Molecular weight: 670000 Da (more than 670000 Da)
pH optimum: 6.5
Temperature optimum: 50 °C (assay at)
Thermal stability: 90 °C (the enzyme retains its full activity upon heating at 90°C for 30 min); 100 °C (the enzyme retains 92% of full activity upon heating at 90°C for 30 min)

Schäfer, T.; Schönheit, P. Gluconeogenesis from pyruvate in the hyperthermophilic archaeon Pyrococcus furiosus involvement of reactions of the Embden-Meyerhof pathway (1993), Arch. Microbiol., 159, 354-363 .
Organisms: Pyrococcus furiosus
Protein: ppsA (P42850)
Substrates and products: ATP + pyruvate + H2O -> AMP + phosphoenolpyruvate + phosphate
Metals and ions: Mg2+ (required)
KM: 0.07 mM for ATP (50°C, pH not specified in the publication)
Specific activity: 0.05 µmol/min/mg (50°C, pH not specified in the publication)
Temperature optimum: 50 °C (assay at)
Names used: PEP synthetase; phosphoenolpyruvate synthetase

Adams, M.; Holden, J.; Menon, A.; Schut, G.; Grunden, A.; Hou, C.; Hutchins, A.; Jenney F.E., J.; Kim, C.; Ma, K.; Pan, G.; Roy, R.; Sapra, R.; Story, S.; Verhagen, M. Key role for sulfur in peptide metabolism and in regulation of three hydrogenases in the hyperthermophilic archaeon Pyrococcus furiosus (2001), J. Bacteriol., 183, 716-724 .
Organisms: Pyrococcus furiosus
Protein: ppsA (P42850)
Substrates and products: ATP + pyruvate + H2O -> AMP + phosphoenolpyruvate + phosphate
Function: metabolism (gluconeogenic enzyme)
Expression: up-regulated (higher specific activity when cultures are grown in maltose medium)
Names used: PEP synthetase; PpsA

Barbier, T.; Zuniga-Ripa, A.; Moussa, S.; Plovier, H.; Sternon, J.F.; Lazaro-Anton, L.; Conde-Alvarez, R.; De Bolle, X.; Iriarte, M.; Moriyon, I.; Letesson, J.J. Brucella central carbon metabolism an update (2018), Crit. Rev. Microbiol., 44, 182-211 .
Organisms: no activity in Brucella sp.
Protein: all brucellae lack phosphoenolpyruvate synthase

Alhasawi, A.; Thomas, S.C.; Appanna, V.D. Metabolic networks to generate pyruvate, PEP and ATP from glycerol in Pseudomonas fluorescens (2016), Enzyme Microb. Technol., 85, 51-56 .
Organisms: Pseudomonas fluorescens, Pseudomonas fluorescens 13525
Natural substrates and products: AMP + phosphoenolpyruvate + phosphate -> ATP + pyruvate + H2O (the enzyme is involved in the production of pyruvate, phosphoenolpyruvate and ATP from glycerol in Pseudomonas fluorescens) [Pseudomonas fluorescens, Pseudomonas fluorescens 13525]
Substrates and products: AMP + phosphoenolpyruvate + phosphate -> ATP + pyruvate + H2O [Pseudomonas fluorescens, Pseudomonas fluorescens 13525]
Expression: up-regulated (upregulated in H2O2-stressed cultures) [Pseudomonas fluorescens]
Names used: PEPS [Pseudomonas fluorescens]